kcnj10b (ZFIN:ZDB-GENE-130726-2)
Organism: Danio rerio
Type: Gene Ontology causal activity model

Annotated activities:
- kcnj10b has inward rectifier potassium channel activity [PMID 23471908]
- kcnj10b acts causally upstream of or within chordate embryonic development [PMID 23471908]